One subsystem of Dikicioglu2018 - Genome-scale metabolic model of Saccharomyces cerevisiae including comprehensive iron metabolism network (BioModels MODEL1709260000), a genome-scale metabolic model of Saccharomyces cerevisiae S288C: 23 reactions and 18 genes.
The model assigns no subsystems; reactions are grouped by the KEGG pathway of their KEGG reaction, so a group may be only a fragment of its pathway.

1. 2-keto-4-methylthiobutyrate transamination
   4-methylthio-2-oxobutanoate + L-glutamate → 2-oxoglutarate + L-methionine  (cytoplasm)
   Evidence: PMID 14506228
   KEGG R07396

2. methionine adenosyltransferase
   ATP + H2O + L-methionine → diphosphate + phosphate + S-adenosyl-L-methionine  (cytoplasm)
   Genes: SAM2 or SAM1
   Evidence: PMID 194884
   KEGG R00177

3. adenosylmethionine decarboxylase
   H+ + S-adenosyl-L-methionine → carbon dioxide + S-adenosylmethioninamine  (cytoplasm)
   Genes: SPE2
   Evidence: PMID 3087344
   KEGG R00178

4. spermidine synthase
   putrescine + S-adenosylmethioninamine → 5'-S-methyl-5'-thioadenosine + H+ + spermidine  (cytoplasm)
   Genes: SPE3
   KEGG R01920

5. 5'-methylthioadenosine phosphorylase
   5'-S-methyl-5'-thioadenosine + phosphate → adenine + S-methyl-5-thio-alpha-D-ribose 1-phosphate  (cytoplasm)
   Genes: MEU1
   Evidence: PMID 14506228
   KEGG R01402

6. 5-methylthioribose-1-phosphate isomerase
   S-methyl-5-thio-alpha-D-ribose 1-phosphate ⇌ S-methyl-5-thio-D-ribulose 1-phosphate  (cytoplasm)
   Evidence: PMID 14506228
   KEGG R04420

7. 5-methylthio-5-deoxy-D-ribulose 1-phosphate dehydratase
   S-methyl-5-thio-D-ribulose 1-phosphate → 5-(methylsulfanyl)-2,3-dioxopentyl phosphate + H2O  (cytoplasm)
   Evidence: PMID 14506228
   KEGG R07392

8. spermine synthase
   S-adenosylmethioninamine + spermidine → 5'-S-methyl-5'-thioadenosine + H+ + spermine  (cytoplasm)
   Genes: SPE4
   KEGG R02869

9. homocysteine S-methyltransferase
   L-homocysteine + S-adenosyl-L-methionine → H+ + L-methionine + S-adenosyl-L-homocysteine  (cytoplasm)
   Genes: MHT1 or SAM4
   Evidence: PMID 11013242
   KEGG R00650

10. adenosylhomocysteinase
   H2O + S-adenosyl-L-homocysteine → adenosine + L-homocysteine  (cytoplasm)
   Genes: SAH1
   Evidence: PMID 15556636
   KEGG R00192

11. 5-methyltetrahydropteroyltriglutamate-homocysteine S-methyltransferase
   5-methyltetrahydropteroyltri-L-glutamic acid + L-homocysteine → L-methionine + tetrahydropteroyltri-L-glutamic acid  (cytoplasm)
   Genes: MET6
   Evidence: PMID 3542720
   KEGG R04405

12. cystathionine beta-synthase
   L-homocysteine + L-serine → H2O + L-cystathionine  (cytoplasm)
   Genes: CYS4
   Evidence: PMID 10766767
   KEGG R01290

13. O-succinylhomoserine lyase (L-cysteine)
   L-cysteine + O-succinyl-L-homoserine ⇌ H+ + L-cystathionine + succinate  (cytoplasm)
   Genes: CYS3
   Evidence: PMID 8511969
   KEGG R03260

14. methionine synthase
   5-methyltetrahydrofolate + L-homocysteine → H+ + L-methionine + THF  (cytoplasm)
   Genes: MET6
   Evidence: PMID 16083849
   KEGG R00946

15. aspartate kinase
   ATP + L-aspartate → 4-phospho-L-aspartate + ADP  (cytoplasm)
   Genes: HOM3
   Evidence: PMID 9315655
   KEGG R00480

16. aspartate-semialdehyde dehydrogenase
   4-phospho-L-aspartate + H+ + NADPH → L-aspartate 4-semialdehyde + NADP(+) + phosphate  (cytoplasm)
   Genes: HOM2
   Evidence: PMID 2570346
   KEGG R02291

17. homoserine dehydrogenase (NADH)
   H+ + L-aspartate 4-semialdehyde + NADH → L-homoserine + NAD  (cytoplasm)
   Genes: HOM6
   Evidence: PMID 8500624, 11341914
   KEGG R01775

18. homoserine O-trans-acetylase
   acetyl-CoA + L-homoserine → coenzyme A + O-acetyl-L-homoserine  (cytoplasm)
   Genes: MET2
   Evidence: PMID 16232856
   KEGG R01776

19. cystathionine gamma-synthase
   L-cysteine + O-acetyl-L-homoserine → acetate + H+ + L-cystathionine  (cytoplasm)
   Genes: STR2
   Evidence: PMID 10821189
   KEGG R03217

20. O-acetylhomoserine (thiol)-lyase
   hydrogen sulfide + O-acetyl-L-homoserine → acetate + H+ + L-homocysteine  (cytoplasm)
   Genes: MET17
   Evidence: PMID 15042590
   KEGG R01287

21. homoserine dehydrogenase (NADP)
   H+ + L-aspartate 4-semialdehyde + NADPH → L-homoserine + NADP(+)  (cytoplasm)
   Genes: HOM6
   Evidence: PMID 8500624
   KEGG R01775

22. serine O-acetyltransferase
   acetyl-CoA + L-serine → coenzyme A + O-acetyl-L-serine  (cytoplasm)
   Evidence: PMID 8335636
   KEGG R00586

23. cysteine synthase
   hydrogen sulfide + O-acetyl-L-serine → acetate + H+ + L-cysteine  (cytoplasm)
   Genes: MET17
   Evidence: PMID 21623372, 7765825
   KEGG R00897

Genes: MEU1, MET6, SAH1, SPE2, HOM3, HOM2, CYS4, STR2, MET17, MHT1, SAM4, HOM6, MET2, SAM2, SAM1, CYS3, SPE3, SPE4

Subsystem: Cysteine and methionine metabolism